EC 7.2.2.10: P-type Ca2+ transporter (BRENDA) (part 4 of 7)
Reaction: ATP + H2O + Ca2+[side 1] = ADP + phosphate + Ca2+[side 2]

Meneghelli, S.; Fusca, T.; Luoni, L.; De Michelis, M.I. Dual mechanism of activation of plant plasma membrane Ca2+-ATPase by acidic phospholipids: evidence for a phospholipid binding site which overlaps the calmodulin-binding site (2008), Mol. Membr. Biol., 25, 539-546.
Organisms: Arabidopsis thaliana
Metals and ions: Ca2+ (dependent on)
Activators (+): Calmodulin (strongly activated by calmodulin); PMCA isoform ACA8 activity is hardly affected by phosphatidylcholine or phosphatidylethanolamine; phosphatidylinositol 4-monophosphate (433% stimulation of activity at 1 mM); phosphatidylserine (465% stimulation of activity at 1 mM)
Variants: A56S (the mutation leads to lowered apparent affinity of the PMCA isoform ACA8 for phosphatidylinositol 4-monophosphate by 2-3fold); the N-deleted mutant DELTA74-ACA8 is also activated by acidic phospholipids; R59A (the mutation leads to lowered apparent affinity of the PMCA isoform ACA8 for phosphatidylinositol 4-monophosphate by 2-3fold); Y62A (the mutation leads to lowered apparent affinity of the PMCA isoform ACA8 for phosphatidylinositol 4-monophosphate by 2-3fold)
Cloning: expressed in Saccharomyces cerevisiae strain K616
Names used: ACA8; plasma membrane Ca2+-ATPase isoform ACA8; PM Ca2+-ATPase; PMCA

Tadini-Buoninsegni, F.; Bartolommei, G.; Moncelli, M.R.; Tal, D.M.; Lewis, D.; Inesi, G. Effects of high-affinity inhibitors on partial reactions, charge movements, and conformational states of the Ca2+ transport ATPase (sarco-endoplasmic reticulum Ca2+ ATPase) (2008), Mol. Pharmacol., 73, 1134-1140.
Organisms: Oryctolagus cuniculus
Protein: ATP2A1 (P04191)
Substrates and products: ATP + H2O + Ca2+/cis -> ADP + phosphate + Ca2+/trans
Metals and ions: Ca2+ (dependent on)
Inhibitors (-): 1,3-dibromo-2,4,6-tri(methylisothiouronium)benzene (micromolar inhibitor of SERCA); 2,5-di(tert-butyl)hydroquinone (micromolar inhibitor of SERCA, inhibits Ca2+ binding and catalytic activation); cyclopiazonic acid (nanomalar inhibitor of SERCA, inhibits Ca2+ binding and catalytic activation); thapsigargin (nanomalar inhibitor of SERCA, inhibits Ca2+ binding and catalytic activation)
Localisation: sarcoplasmic reticulum
Source tissue: skeletal muscle
Names used: Ca2+ transport ATPase; sarco-endoplasmic reticulum Ca2+ ATPase; SERCA

Kawase, Y.; Hajjar, R.J. The cardiac sarcoplasmic/endoplasmic reticulum calcium ATPase: a potent target for cardiovascular diseases (2008), Nat. Clin. Pract. Cardiovasc. Med., 5, 554-565.
Organisms: Homo sapiens
Substrates and products: ATP + H2O + Ca2+/cis -> ADP + phosphate + Ca2+/trans
Metals and ions: Ca2+ (SERCA2a transfers Ca2+ from the cytosol of the cardiomyocyte to the lumen of the sarcoplasmic reticulum during muscle relaxation)
Inhibitors (-): phospholamban (phospholamban inhibits SERCA2a activity in its dephosphorylated state)
Localisation: cytosol (SERCA2a transfers Ca2+ from the cytosol of the cardiomyocyte to the lumen of the sarcoplasmic reticulum during muscle relaxation); sarcoplasmic reticulum (SERCA2a transfers Ca2+ from the cytosol of the cardiomyocyte to the lumen of the sarcoplasmic reticulum during muscle relaxation)
Source tissue: cardiomyocyte
Application: medicine (isoform SERCA2-mediated Ca2+-regulation decreases in the failing heart, isoform SERCA2a overexpression can potentially reduce arrhythmias and is a therapy for heart failure and cardiac hypertrophy)
Names used: sarcoplasmic/endoplasmic reticulum calcium ATPase; SERCA2a (isoform)

Li, X.; Chanroj, S.; Wu, Z.; Romanowsky, S.M.; Harper, J.F.; Sze, H. A distinct endosomal Ca2+/Mn2+ pump affects root growth through the secretory process (2008), Plant Physiol., 147, 1675-1689.
Organisms: Arabidopsis thaliana
Protein: ECA2 (O23087), ECA1 (P92939), ECA3 (Q9SY55), ECA4 (Q9XES1)
Natural substrates and products: isoform ECA3 function cannot be replaced by an endoplasmic reticulum-associated isoform ECA1, ECA3 is also important for the detoxification of excess Mn2+, isoform ECA3 is a distinct Ca2+/Mn2+ pump critical for Ca2+-enhanced root growth
Substrates and products: ATP + H2O + Ca2+/cis -> ADP + phosphate + Ca2+/trans
Metals and ions: Ca2+ (dependent on)
Localisation: endosome; protoplast
Source tissue: leaf; mesophyll; root
Cloning: ECA3 mutant defective in its endogenous Ca21 pumps is expressed in Saccharomyces cerevisiae strain K616
Names used: ECA1 (isoform); ECA2 (isoform); ECA3 (isoform); ECA4 (isoform); endosomal Ca2+/Mn2+ pump

Qudeimat, E.; Faltusz, A.M.; Wheeler, G.; Lang, D.; Brownlee, C.; Reski, R.; Frank, W. A PIIB-type Ca2+-ATPase is essential for stress adaptation in Physcomitrella patens (2008), Proc. Natl. Acad. Sci. USA, 105, 19555-19560.
Organisms: Physcomitrium patens
Substrates and products: ATP + H2O + Ca2+/cis -> ADP + phosphate + Ca2+/trans
Metals and ions: Ca2+ (dependent on)
Activators (+): PCA1 mRNA levels are up-regulated by dehydration, NaCl, and abscisic acid
Inhibitors (-): PCA1 contains a N-terminal autoinhibitory domain
Localisation: vacuole (PCA1 resides in membranes of small vacuoles)
Variants: DELTAPCA1 mutants fail to restore resting Ca2+ levels after salt stress treatments
Cloning: expressed in a Ca2+ transport-deficient yeast mutant
Names used: Ca2+-ATPase; PCA1 (PCA1 represents a PIIB-type Ca2+-ATPase containing a N-terminal autoinhibitory domain)

Mandal, A.; Liyanage, M.R.; Zaidi, A.; Johnson, C.K. Interchange of autoinhibitory domain conformations in plasma-membrane Ca2+-ATPase-calmodulin complexes (2008), Protein Sci., 17, 555-562.
Organisms: Homo sapiens
Substrates and products: ATP + H2O + Ca2+/cis -> ADP + phosphate + Ca2+/trans
Metals and ions: Ca2+ (dependent on)
Activators (+): Calmodulin (calmodulin stimulates Ca2+ pumping in the plasma-membrane Ca2+-ATPase by binding to an autoinhibitory domain, which then dissociates from the catalytic domain of PMCA to allow full activation of the enzyme. Although the purified PMCA exhibits a significant basal Ca2+-dependent ATPase activity, the addition of calmodulin fluorescently labeled with tetramethylrhodamine (120 nM) at a saturating Ca2+ concentration (0.1 mM) results in significant activation of PMCA. The enzyme is fully activated at 0.025 mM calmodulin.)
Localisation: plasma membrane
Source tissue: erythrocyte
Storage: -80°C, 10 mM HEPES pH 7.4, no loss in activity
Purification: calmodulin-Sepharose column chromatography
Names used: plasma membrane Ca2+-ATPase; PMCA

Ogunbayo, O.A.; Lai, P.F.; Connolly, T.J.; Michelangeli, F. Tetrabromobisphenol A (TBBPA), induces cell death in TM4 Sertoli cells by modulating Ca2+ transport proteins and causing dysregulation of Ca2+ homeostasis (2008), Toxicol. In Vitro, 22, 943-952.
Organisms: Mus musculus
Substrates and products: ATP + H2O + Ca2+/cis -> ADP + phosphate + Ca2+/trans
Metals and ions: Ca2+ (dependent on)
Activators (+): ATP
Inhibitors (-): orthovanadate (the Ca2+ pump is inhibited by orthovanadate (0.1 mM) once sufficient Ca2+ accumulation has occurred); tetrabromobisphenol A (can inhibit SERCA at low concentrations (IC50, 0.0004-0.0012 mM))
Localisation: endoplasmic reticulum; sarcoplasmic reticulum
Source tissue: Sertoli cell; TM-4 cell
Names used: sarcoplasmic/endoplasmic reticulum Ca2+-ATPase; SERCA

Tidow, H.; Hein, K.L.; Baekgaard, L.; Palmgren, M.G.; Nissen, P. Expression, purification, crystallization and preliminary X-ray analysis of calmodulin in complex with the regulatory domain of the plasma-membrane Ca2+-ATPase ACA8 (2010), Acta Crystallogr. Sect. F, 66, 361-363.
Organisms: Arabidopsis thaliana
Natural substrates and products: ATP + H2O + Ca2+/in -> ADP + phosphate + Ca2+/out (plasma-membrane Ca2+-ATPase is a calcium pump that exports Ca2+ from the cytosol to the extracellular environment of eukaryotic cells and thus maintain overall Ca2+ homoeostasis and provide local control of intracellular Ca2+ signalling)
Substrates and products: ATP + H2O + Ca2+/in -> ADP + phosphate + Ca2+/out
Metals and ions: Ca2+ (in the resting state, the plant plasma-membrane Ca2+-ATPase is autoinhibited by binding of its N-terminal tail to two major intracellular loops. Activation requires the binding of calcium-bound calmodulin to this tail and a conformational change that displaces the autoinhibitory tail from the catalytic domain)
Activators (+): calcium-bound calmodulin (in the resting state, the plant plasma-membrane Ca2+-ATPase is autoinhibited by binding of its N-terminal tail to two major intracellular loops. Activation requires the binding of calcium-bound calmodulin to this tail and a conformational change that displaces the autoinhibitory tail from the catalytic domain)
Inhibitors (-): in the resting state, the plant plasma-membrane Ca2+-ATPase is autoinhibited by binding of its N-terminal tail to two major intracellular loops. Activation requires the binding of calcium-bound calmodulin to this tail and a conformational change that displaces the autoinhibitory tail from the catalytic domain
Function: physiological function (plasma-membrane Ca2+-ATPases, PMCAs, are high-affinity calcium pumps that expel Ca2+ from eukaryotic cells to maintain overall Ca2+ homoeostasis and to provide local control of intracellular Ca2+ signalling. They are of major physiological importance, with different isoforms being essential, for example, for presynaptic and postsynaptic Ca2+ regulation in neurons, feedback signalling in the heart and sperm motility)
Localisation: plasma membrane
Crystal structure: purified recombinant complex between calmodulin and the regulatory domain of the plasma-membrane Ca2+-ATPase ACA8, mixing of 0.0006 ml of protein solution, containing 16 mg/ml protein in 25 mM Tris, pH 7.0, 50 mM NaCl, 10 mM 2-mercaptoethanol, 5 mM CaCl2, with 0.001 ml reservoir solution, containing 2.0 M ammonium sulfate, 0.1 M CAPS, pH 10.5, 0.2 M lithium sulfate, at final pH 8.2, ar 20°C, X-ray diffraction structure determination and analysis at 3.0 A resolution
Cloning: expression of ACA8 residues 40-95, comprising the calmodulin binding site of the enzyme, in Escherichia coli as protein with an N-terminal fusion consisting of a His6 tag, a lipoyl domain and a TEV protease cleavage site
Purification: recombinant His6-tagged ACA8 residues 40-95, comprising the calmodulin binding site of the enzyme, from Escherichia coli by nickel affinity chromatography and gel filtration to homogeneity
Names used: ACA; ACA8; autoinhibited Ca2+-ATPase; the enzyme belongs to the P2B subfamily of P-type ATPases; plasma-membrane Ca2+-ATPase; PMCA

Sanchez, G.A.; Takara, D.; Alonso, G.L. Local anesthetics inhibit Ca-ATPase in masticatory muscles (2010), J. Dent. Res., 89, 372-377.
Organisms: Oryctolagus cuniculus
Protein: adult New Zealand rabbits
Natural substrates and products: ATP + H2O + Ca2+/cis -> ADP + phosphate + Ca2+/trans (sarcoplasmic reticulum Ca-ATPase transports calcium ions from the myoplasm to the reticulum lumen at the expense of ATP hydrolysis)
Substrates and products: ATP + H2O + Ca2+/cis -> ADP + phosphate + Ca2+/trans (the enzyme has one high affinity ATP binding site (catalytic site) and two calcium-binding sites)
Metals and ions: Mg2+ (required)
Inhibitors (-): bupivacaine (inhibition by bupivacaine is not competitive with respect to the specific transport and catalytic sites of the enzyme); lidocaine (inhibition by lidocaine is not competitive with respect to the specific transport and catalytic sites of the enzyme)
Ki: inhibitory potencies of narcotic substances on Ca2+-ATPase activity in masticatory muscles, masseter and medial pterygoid, overview
Function: physiological function (sarcoplasmic reticulum Ca-ATPase is a membrane-bound protein which transports calcium ions from the myoplasm to the reticulum lumen at the expense of ATP hydrolysis, leading to muscle relaxation)
Localisation: sarcoplasmic reticulum membrane
Source tissue: masticatory muscle (masseter and medial pterygoid)
pH optimum: 7.2 (assay at)
Temperature optimum: 37 °C (assay at)
Purification: partially by preparation of sarcoplasmic reticulum vesicles
Names used: Ca-ATPase; sarcoplasmic reticulum Ca-ATPase

Liu, Y.; Pilankatta, R.; Lewis, D.; Inesi, G.; Tadini-Buoninsegni, F.; Bartolommei, G.; Moncelli, M.R. High-yield heterologous expression of wild type and mutant Ca2+ ATPase: characterization of Ca(2+) binding sites by charge transfer (2009), J. Mol. Biol., 391, 858-871.
Organisms: Homo sapiens
Protein: isozyme SERCA1
Natural substrates and products: ATP + H2O + Ca2+/cis -> ADP + phosphate + Ca2+/trans (SERCA1 is responsible for ATPase activity and intermediate reactions, as well as ATP-dependent Ca2+ transport)
Substrates and products: ATP + H2O + Ca2+/cis -> ADP + phosphate + Ca2+/trans (analysis of Ca2+ binding at the two specific transmembrane sites using detergent- and ATP-free enzyme, yielding cooperative isotherms. Calcium occupancy of site I is required to trigger cooperative binding to site II and catalytic activation. Charge transfer and current transients measurements, overview)
Metals and ions: Ca2+ (calcium occupancy of site I is required to trigger cooperative binding to site II and catalytic activation); Mg2+ (competitive Mg2+ binding can occur at Ca2+ binding site I but not at site II)
Activators (+): calcium occupancy of site I is required to trigger cooperative binding to site II and catalytic activation
Inhibitors (-): Mg2+ (competitive Mg2+ binding can occur at Ca2+ binding site I but not at site II)
KM: charge transfer and current transients measurements, kinetics, overview
Localisation: microsome; sarcoplasmic reticulum membrane
Source tissue: skeletal muscle
Variants: D351N (a phosphorylation site mutant, catalytically inactive); E309Q (the mutation of Ca2+-binding site II leads to non-cooperative binding of only one Ca2+, and loss of ATPase activation, catalytically inactive mutant); E771Q (the mutation of Ca2+-binding site I leads to no Ca2+ binding to either site, catalytically inactive mutant)
Cloning: SERCA1 expression in COS-1 cells targeted extensively to intracellular membranes using an adenoviral vector. Higher transcription and expression are obtained in the presence of a His6 tag at the amino terminus, as compared with a His6 tag at the carboxyl SERCA terminus, or no tag. Optimization of expression method, overview
Names used: Ca2+ ATPase; sarco(endo)plasmic reticulum ATPase; SERCA1

Pestov, N.B.; Dmitriev, R.I.; Kostina, M.B.; Korneenko, T.V.; Shakhparonov, M.I.; Modyanov, N.N. Structural evolution and tissue-specific expression of tetrapod-specific second isoform of secretory pathway Ca2+-ATPase (2012), Biochem. Biophys. Res. Commun., 417, 1298-1303.
Organisms: Rattus norvegicus, Sus scrofa
Localisation: intracellular (the enzyme is intracellular in epidermal keratinocytes) [Rattus norvegicus, Sus scrofa]; microsome [Rattus norvegicus, Sus scrofa]; plasma membrane (the enzyme is enriched in plasma membranes of the intestinal epithelium) [Rattus norvegicus, Sus scrofa]
Source tissue: adipose tissue [Rattus norvegicus, Sus scrofa]; adrenal gland [Sus scrofa]; adrenal gland (only isoform SPCA1) [Rattus norvegicus]; blood [Sus scrofa]; bone marrow [Sus scrofa]; brain [Rattus norvegicus]; bulbourethral gland (strongest expression of isoform SPCA2) [Sus scrofa]; cerebellum [Sus scrofa]; choroid plexus [Rattus norvegicus, Sus scrofa]; colon [Sus scrofa]; colon (strongest expression of isoform SPCA2) [Rattus norvegicus]; duodenum [Rattus norvegicus, Sus scrofa]; esophagus [Rattus norvegicus, Sus scrofa]; gall bladder [Sus scrofa]; gastrointestinal tract [Rattus norvegicus, Sus scrofa]; harderian gland [Rattus norvegicus, Sus scrofa]; heart [Rattus norvegicus, Sus scrofa]; inner ear [Sus scrofa]; keratinocyte [Rattus norvegicus, Sus scrofa]; kidney [Rattus norvegicus, Sus scrofa]; large intestine [Sus scrofa]; liver [Sus scrofa]; liver (only isoform SPCA1) [Rattus norvegicus]; lung [Rattus norvegicus, Sus scrofa]; mammary gland (strongest expression of isoform PMCA1 in the prelactating mammary gland) [Rattus norvegicus]; mesentery [Sus scrofa]; muscle [Rattus norvegicus]; muscle (only isoform PMCA1) [Sus scrofa]; ovary [Rattus norvegicus, Sus scrofa]; parathyroid gland [Sus scrofa]; pituitary gland (only isoform SPCA1) [Sus scrofa]; placenta [Rattus norvegicus, Sus scrofa]; preputial gland [Rattus norvegicus, Sus scrofa]; prostate gland [Rattus norvegicus, Sus scrofa]; salivary gland [Rattus norvegicus, Sus scrofa]; seminal vesicle [Rattus norvegicus, Sus scrofa]; skin [Rattus norvegicus, Sus scrofa]; small intestine [Sus scrofa]; spleen [Rattus norvegicus, Sus scrofa]; stomach [Rattus norvegicus, Sus scrofa]; testis [Rattus norvegicus, Sus scrofa]; thymus [Rattus norvegicus, Sus scrofa]; thyroid gland [Sus scrofa]; trachea [Rattus norvegicus, Sus scrofa]; uterus [Rattus norvegicus, Sus scrofa]
Subunits: x * 100000, isoform SPCA1, SDS-PAGE [Rattus norvegicus, Sus scrofa]; x * 103000, isoform SPCA2, SDS-PAGE [Rattus norvegicus, Sus scrofa]
Molecular weight: 100000 Da (x * 100000, isoform SPCA1, SDS-PAGE) [Rattus norvegicus, Sus scrofa]; 103000 Da (x * 103000, isoform SPCA2, SDS-PAGE) [Rattus norvegicus, Sus scrofa]
Cloning: expressed in Escherichia coli [Rattus norvegicus, Sus scrofa]
Names used: secretory pathway Ca-ATPase [Rattus norvegicus, Sus scrofa]; SPCA1 (isoform) [Rattus norvegicus, Sus scrofa]; SPCA2 (isoform) [Rattus norvegicus, Sus scrofa]

Bonza, M.C.; Luoni, L. Plant and animal type 2B Ca2+-ATPases: evidence for a common auto-inhibitory mechanism (2010), FEBS Lett., 584, 4783-4788.
Organisms: Arabidopsis thaliana
Protein: ACA8 (Q9LF79)
Substrates and products: ATP + H2O + Ca2+/out -> ADP + phosphate + Ca2+/in
Activators (+): Calmodulin (the fully auto-inhibited enzyme has a very low basal Ca2+-ATPase activity which is stimulated more than 5fold by calmodulin)
Specific activity: 0.0241 µmol/min/mg (recombinant wild type enzyme, in the presence of Ca2+, pH not specified in the publication, at 25°C); 0.1181 µmol/min/mg (recombinant wild type enzyme, in the presence of Ca2+ and 0.001 mM calmodulin, pH not specified in the publication, at 25°C)
Subunits: x * 115000, SDS-PAGE
Molecular weight: 115000 Da (x * 115000, SDS-PAGE)
Cloning: expressed in Saccharomyces cerevisiae mutant strain K616 devoid of endogenous Ca2+-ATPases
Purification: calmodulin-Sepharose column chromatography
Names used: ACA8; Ca2+-ATPase 8

Clausen, J.D.; Andersen, J.P. Glutamate 90 at the luminal ion gate of sarcoplasmic reticulum Ca2+-ATPase is critical for Ca2+ binding on both sides of the membrane (2010), J. Biol. Chem., 285, 20780-20792.
Organisms: Oryctolagus cuniculus
Protein: B6CAM1
Substrates and products: ATP + H2O + Ca2+/out -> ADP + phosphate + Ca2+/in
Localisation: sarcoplasmic reticulum
Variants: E90A (the mutant shows a reduction of the apparent affinity for luminal Ca2+ and exhibits 19% of wild type activity); E90L (the mutant shows a reduction of the apparent affinity for luminal Ca2+ and exhibits less than 10% of wild type activity); E90R (the mutation allows E2P formation from phosphate even at luminal Ca2+ concentrations much too small to support phosphorylation in wild type. The mutant with less than 10% of wild type activity further displays a blocked dephosphorylation of E2P and an increased rate of conversion of the ADP-sensitive E1P phosphoenzyme intermediate to ADP-insensitive E2P as well as insensitivity of the E2-BeF3-complex to luminal Ca2+); K297A (the mutant exhibits 87% of wild type activity); S72A (the mutant exhibits 80% of wild type activity); S72R (the mutation allows E2P formation from phosphate even at luminal Ca2+ concentrations much too small to support phosphorylation in wild type. The mutant with less than 10% of wild type activity further displays a blocked dephosphorylation of E2P and an increased rate of conversion of the ADP-sensitive E1P phosphoenzyme intermediate to ADP-insensitive E2P as well as insensitivity of the E2-BeF3-complex to luminal Ca2+)
Names used: sarcoplasmic reticulum Ca2+-ATPase; SERCA1a (isoform)

Jiang, L.; Allagnat, F.; Nguidjoe, E.; Kamagate, A.; Pachera, N.; Vanderwinden, J.M.; Brini, M.; Carafoli, E.; Eizirik, D.L.; Cardozo, A.K.; Herchuelz, A. Plasma membrane Ca2+-ATPase overexpression depletes both mitochondrial and endoplasmic reticulum Ca2+ stores and triggers apoptosis in insulin-secreting BRIN-BD11 cells (2010), J. Biol. Chem., 285, 30634-30643.
Organisms: Rattus norvegicus
Protein: Atp2b2 (P11506)
Substrates and products: ATP + H2O + Ca2+/out -> ADP + phosphate + Ca2+/in
Function: physiological function (enzyme overexpression decreases [Ca2+] in the cytosol, the endoplasmic reticulum (ER), and the mitochondria and activates the inositol-requiring transmembrane kinase and endonuclease 1alpha-spliced X-box binding protein 1 but inhibits the PRKR-like ER kinase-eIF2alpha and the activation of transcription factor 6-immunoglobulin heavy chain binding protein pathways of the ER-unfolded protein response. Isoform PMCA2 overexpression depletes cytosolic, ER and mitochondrial Ca2+ stores and induces apoptosis via the mitochondrial pathway. PMCA2-overexpressing cells also display increased levels of caspase-3 cleavage)
Source tissue: BRIN-BD11 cell; pancreatic islet
Subunits: x * 135000, SDS-PAGE
Molecular weight: 135000 Da (x * 135000, SDS-PAGE)
Names used: plasma membrane Ca2+-ATPase; PMCA2

Ferreira-Gomes, M.S.; Gonzalez-Lebrero, R.M.; de la Fuente, M.C.; Strehler, E.E.; Rossi, R.C.; Rossi, J.P. Calcium occlusion in plasma membrane Ca2+-ATPase (2011), J. Biol. Chem., 286, 32018-32025.
Organisms: Homo sapiens
Substrates and products: ATP + H2O + Ca2+/out -> ADP + phosphate + Ca2+/in
Metals and ions: Ca2+ (required, one calcium ion becomes occluded in the E1P-phosphorylated intermediate of the enzyme)
Inhibitors (-): La3+ (prevents the Mg2+-dependent transition E1P->E2P, acting noncompetitively with respect to Ca2+ and ATP)
Localisation: microsome; plasma membrane
Post-translational modification: phosphoprotein
Cloning: expressed in Sf9 cells
Names used: plasma membrane Ca2+ ATPase; PMCA

Bartolommei, G.; Tadini-Buoninsegni, F.; Moncelli, M.R.; Gemma, S.; Camodeca, C.; Butini, S.; Campiani, G.; Lewis, D.; Inesi, G. The Ca2+-ATPase (SERCA1) is inhibited by 4-aminoquinoline derivatives through interference with catalytic activation by Ca2+, whereas the ATPase E2 state remains functional (2011), J. Biol. Chem., 286, 38383-38389.
Organisms: Oryctolagus cuniculus
Protein: ATP2A1 (P04191)
Substrates and products: ATP + H2O + Ca2+/out -> ADP + phosphate + Ca2+/in
Metals and ions: Ca2+ (dependent on)
Inhibitors (-): (4-chlorophenyl)(pyridin-2-yl)[4-(pyrrolidin-1-ylmethyl)phenyl]methanol; (4-chlorophenyl)[4-([[3-(4-[3-[(7-chloroquinolin-4-yl)amino]propyl]piperazin-1-yl)propyl]amino]methyl)phenyl]methanone; (N-((3-chlorophenyl)(4-(pyrrolidin-1-yl)methyl)phenyl)methyl)-7-chloro-4-aminoquinoline (NF1058, inhibits the enzyme SERCA1 stabilizing an E2 state that can still be phosphorylated with phosphate); 1-[(4-chlorophenyl)(phenyl)[4-(pyrrolidin-1-ylmethyl)phenyl]methyl]-1H-1,2,4-triazole; 1-[(4-chlorophenyl)(phenyl)[4-(pyrrolidin-1-ylmethyl)phenyl]methyl]-1H-imidazole; 7-chloro-4-(piperazin-1-yl)quinoline; clotrimazole; N-((3-chlorophenyl)(4-((4-(7-chloroquinolin-4-yl)piperazin-1-yl)methyl)phenyl)methyl)-7-chloro-4-aminoquinoline (NF1442)
IC50: 0.0008 mM for N-((3-chlorophenyl)(4-((4-(7-chloroquinolin-4-yl)piperazin-1-yl)methyl)phenyl)methyl)-7-chloro-4-aminoquinoline (in 20 mM MOPS, pH 6.8, 80 mM KCl, 3 mM MgCl2, 0.002 mM A23187, 5 mM sodium azide, and 2 mM EGTA, or 0.2 mM EGTA plus 0.2 mM CaCl2, at 37°C); 0.0013 mM for (N-((3-chlorophenyl)(4-(pyrrolidin-1-yl)methyl)phenyl)methyl)-7-chloro-4-aminoquinoline (in 20 mM MOPS, pH 6.8, 80 mM KCl, 3 mM MgCl2, 0.002 mM A23187, 5 mM sodium azide, and 2 mM EGTA, or 0.2 mM EGTA plus 0.2 mM CaCl2, at 37°C); 0.022 mM for (4-chlorophenyl)[4-([[3-(4-[3-[(7-chloroquinolin-4-yl)amino]propyl]piperazin-1-yl)propyl]amino]methyl)phenyl]methanone (in 20 mM MOPS, pH 6.8, 80 mM KCl, 3 mM MgCl2, 0.002 mM A23187, 5 mM sodium azide, and 2 mM EGTA, or 0.2 mM EGTA plus 0.2 mM CaCl2, at 37°C); 0.029 mM for (4-chlorophenyl)[4-([[3-(4-[3-[(7-chloroquinolin-4-yl)amino]propyl]piperazin-1-yl)propyl]amino]methyl)phenyl]methanone (in 20 mM MOPS, pH 6.8, 80 mM KCl, 3 mM MgCl2, 0.002 mM A23187, 5 mM sodium azide, and 2 mM EGTA, or 0.2 mM EGTA plus 0.2 mM CaCl2, at 37°C); 0.032 mM for 1-[(4-chlorophenyl)(phenyl)[4-(pyrrolidin-1-ylmethyl)phenyl]methyl]-1H-1,2,4-triazole (in 20 mM MOPS, pH 6.8, 80 mM KCl, 3 mM MgCl2, 0.002 mM A23187, 5 mM sodium azide, and 2 mM EGTA, or 0.2 mM EGTA plus 0.2 mM CaCl2, at 37°C); 0.057 mM for 1-[(4-chlorophenyl)(phenyl)[4-(pyrrolidin-1-ylmethyl)phenyl]methyl]-1H-imidazole (in 20 mM MOPS, pH 6.8, 80 mM KCl, 3 mM MgCl2, 0.002 mM A23187, 5 mM sodium azide, and 2 mM EGTA, or 0.2 mM EGTA plus 0.2 mM CaCl2, at 37°C); 0.152 mM for (4-chlorophenyl)(pyridin-2-yl)[4-(pyrrolidin-1-ylmethyl)phenyl]methanol (in 20 mM MOPS, pH 6.8, 80 mM KCl, 3 mM MgCl2, 0.002 mM A23187, 5 mM sodium azide, and 2 mM EGTA, or 0.2 mM EGTA plus 0.2 mM CaCl2, at 37°C); 35 mM for clotrimazole (IC50 about 0.035 mM, in 20 mM MOPS, pH 6.8, 80 mM KCl, 3 mM MgCl2, 0.002 mM A23187, 5 mM sodium azide, and 2 mM EGTA, or 0.2 mM EGTA plus 0.2 mM CaCl2, at 37°C)
Localisation: membrane; sarcoplasmic reticulum
Post-translational modification: phosphoprotein
Names used: sarcoplasmic reticulum Ca2+-ATPase; SERCA1

Ramnanan, C.; McMullen, D.; Bielecki, A.; Storey, K. Regulation of sarcoendoplasmic reticulum Ca2+-ATPase (SERCA) in turtle muscle and liver during acute exposure to anoxia (2010), J. Exp. Biol., 213, 17-25.
Organisms: Trachemys scripta elegans
Substrates and products: ATP + H2O + Ca2+/out -> ADP + phosphate + Ca2+/in
Inhibitors (-): thapsigargin (specific inhibitor, complete inhibition at 50 nM)
Expression: down-regulated (after 20 h of anoxic submergence, enzyme protein levels remain unchanged in skeletal muscle, liver and heart, but decreases by 36% and 24% in kidney and brain, respectively. Vmax decreases by 46% in muscle, 47% in liver and 35% in heart of anoxic turtles, but does not change significantly in other tissues); stimulation of protein kinase C activity has no effect on SERCA enzyme activity
Source tissue: brain; heart; kidney (lowest protein content and activity in kidney); liver; muscle (highest protein content and activity in muscle)
Post-translational modification: phosphoprotein (enzyme activity is blunted by protein phosphorylation and enhanced by dephosphorylation. In muscle, incubations promoting protein kinase A or protein kinase G activity reduces enzyme activity in extracts from normoxic turtles by 65% and 83%, respectively, to levels more typical of anoxia-treated animals)
Subunits: x * 120000, SDS-PAGE
Molecular weight: 120000 Da (x * 120000, SDS-PAGE)
pH stability: 6.6-8 (anoxic muscle SERCA is relatively stable between pH 6.6 and pH 8.0); 7-7.4 (normoxic enzyme shows broad peak of activity greater than anoxic muscle enzyme activity between pH 7.0 and 7.4, but normoxic enzyme activity sharply declines on either side of that range, and is less than that of anoxic muscle enzyme at low pH (6.6-6.8))
Stability: the less active enzyme in anoxic turtles features greater stability than the enzyme from normoxic animals. SERCA in liver from anoxic animals is more stable after urea treatment/thermolysin-mediated proteolysis than the normoxic counterpart
Names used: sarcoendoplasmic reticulum Ca2+-ATPase; SERCA

Giacometti, S.; Marrano, C.A.; Bonza, M.C.; Luoni, L.; Limonta, M.; De Michelis, M.I. Phosphorylation of serine residues in the N-terminus modulates the activity of ACA8, a plasma membrane Ca2+-ATPase of Arabidopsis thaliana (2012), J. Exp. Bot., 63, 1215-1224.
Organisms: Arabidopsis thaliana
Protein: ACA8 (Q9LF79)
Substrates and products: ATP + H2O + Ca2+/out -> ADP + phosphate + Ca2+/in
Activators (+): Calmodulin 0.001 mM calmodulin stimulates the activity of wild type enzyme by about 300%
Localisation: plasma membrane
Post-translational modification: phosphoprotein
Variants: S19A the mutant shows 95% of wild type activity; S19D the mutant with 163% of wild type activity is deregulated by showing low activation by calmodulin and tryptic cleavage of the N-terminus; S22A the mutant shows 70% of wild type activity; S22D the mutant with wild type activity is deregulated by showing low activation by calmodulin and tryptic cleavage of the N-terminus; S27A the mutant shows 127% of wild type activity; S27D the mutant with 89% of wild type activity is deregulated by showing low activation by calmodulin and tryptic cleavage of the N-terminus; S29A the mutant shows 60% of wild type activity; S29D the mutant shows 64% of wild type activity; S57A the mutant shows 50% of wild type activity; S57D the mutant with 120% of wild type activity is deregulated by showing low activation by calmodulin and tryptic cleavage of the N-terminus. The mutant shows 10fold higher affinity towards calmodulin compared to the wild type enzyme; S99A the mutant shows 78% of wild type activity; S99D the mutant with 77% of wild type activity shows half of the wild type affinity towards calmodulin
Cloning: mutant enzymes are expressed in Saccharomyces cerevisiae strain K616 (devoid of endogenous Ca2+-ATPases) and His-tagged N-termini of wild type and mutant proteins are expressed in Escherichia coli strain DH5alpha
Purification: nickel-NTA-agarose column chromatography and glutathione-Sepharose column chromatography
Names used: ACA8; plasma membrane Ca2+-ATPase

Naik, P.K.; Srivastava, M.; Bajaj, P.; Jain, S.; Dubey, A.; Ranjan, P.; Kumar, R.; Singh, H. The binding modes and binding affinities of artemisinin derivatives with Plasmodium falciparum Ca2+-ATPase (PfATP6) (2011), J. Mol. Model., 17, 333-357.
Organisms: Plasmodium falciparum, Plasmodium falciparum W-2
Protein: ATP6 (Q08853) [Plasmodium falciparum, Plasmodium falciparum W-2]
Substrates and products: ATP + H2O + Ca2+/out -> ADP + phosphate + Ca2+/in [Plasmodium falciparum, Plasmodium falciparum W-2]
Inhibitors (-): (12S,12aR)-3-methyloctahydro-3,12-epoxy[1,2]dioxepino[4,3-i]isochromen-10(3H)-one [Plasmodium falciparum]; (1R,9aR)-9-[2-[(4-fluorobenzyl)oxy]ethyl]-1-methoxy-3-methyloctahydro-3,9a-epidioxy-2-benzoxepine [Plasmodium falciparum]; (1S,6R,9aS)-3,6-dimethyloctahydro-3,9a-epidioxy-2-benzoxepin-1(1H)-yl phenylacetate [Plasmodium falciparum]; (1S,9aR)-1-methoxy-3-methyl-9-[2-(phenylperoxy)ethyl]octahydro-3,9a-epidioxy-2-benzoxepine [Plasmodium falciparum]; (1S,9aR)-1-methoxy-3-methyl-9-[2-(prop-2-en-1-yloxy)ethyl]octahydro-3,9a-epidioxy-2-benzoxepine [Plasmodium falciparum]; (1S,9aR)-9-[2-(benzyloxy)ethyl]-1-methoxy-3-methyloctahydro-3,9a-epidioxy-2-benzoxepine [Plasmodium falciparum]; (1S,9aS)-1-methoxy-3-methyloctahydro-3,9a-epidioxy-2-benzoxepine [Plasmodium falciparum]; (1S,9aS)-1-[2-(benzyloxy)ethyl]-1,3,9-trimethyloctahydro-3,9a-epidioxy-2-benzoxepine [Plasmodium falciparum]; (3R,5aS,6R,8aS,12aS)-11-benzyl-3,6-dimethyldecahydro-3,12-epoxy[1,2]dioxepino[4,3-i]isoquinolin-10(3H)-one [Plasmodium falciparum]; (3R,5aS,6R,8aS,12aS)-3,6-dimethyl-11-(2-methylbutyl)decahydro-3,12-epoxy[1,2]dioxepino[4,3-i]isoquinolin-10(3H)-one [Plasmodium falciparum]; (3R,5aS,6R,8aS,12aS)-3,6-dimethyl-11-(2-phenylethyl)decahydro-3,12-epoxy[1,2]dioxepino[4,3-i]isoquinolin-10(3H)-one [Plasmodium falciparum]; (3R,5aS,6R,8aS,12aS)-3,6-dimethyl-11-(3-phenylpropyl)decahydro-3,12-epoxy[1,2]dioxepino[4,3-i]isoquinolin-10(3H)-one [Plasmodium falciparum]; (3R,5aS,6R,8aS,12aS)-3,6-dimethyl-11-(4-methylbenzyl)decahydro-3,12-epoxy[1,2]dioxepino[4,3-i]isoquinolin-10(3H)-one [Plasmodium falciparum]; (3R,5aS,6R,8aS,12aS)-3,6-dimethyl-11-pentyldecahydro-3,12-epoxy[1,2]dioxepino[4,3-i]isoquinolin-10(3H)-one [Plasmodium falciparum]; (3R,5aS,6R,8aS,12aS)-3-butyl-6-methyloctahydro-3,12-epoxy[1,2]dioxepino[4,3-i]isochromen-10(3H)-one [Plasmodium falciparum]; (3R,5aS,6R,8aS,12aS)-3-ethyl-6-methyloctahydro-3,12-epoxy[1,2]dioxepino[4,3-i]isochromen-10(3H)-one [Plasmodium falciparum]; (3R,5aS,6R,8aS,12aS)-3-[3-(4-chlorophenyl)propyl]-6-methyloctahydro-3,12-epoxy[1,2]dioxepino[4,3-i]isochromen-10(3H)-one [Plasmodium falciparum]; (3R,5aS,6R,8aS,12aS)-6-methyl-3-(3-phenylpropyl)octahydro-3,12-epoxy[1,2]dioxepino[4,3-i]isochromen-10(3H)-one [Plasmodium falciparum]; (3R,5aS,6R,8aS,12aS)-6-methyl-3-propyloctahydro-3,12-epoxy[1,2]dioxepino[4,3-i]isochromen-10(3H)-one [Plasmodium falciparum]; (3R,5aS,6R,8aS,9R,12aR)-3,9-dibutyl-6-methyloctahydro-3,12-epoxy[1,2]dioxepino[4,3-i]isochromen-10(3H)-one [Plasmodium falciparum]; (3R,5aS,6R,8aS,9R,12aR)-9-butyl-3-ethyl-6-methyloctahydro-3,12-epoxy[1,2]dioxepino[4,3-i]isochromen-10(3H)-one [Plasmodium falciparum]; (3R,5aS,6R,8aS,9R,12aR)-9-butyl-3-[3-(4-chlorophenyl)propyl]-6-methyloctahydro-3,12-epoxy[1,2]dioxepino[4,3-i]isochromen-10(3H)-one [Plasmodium falciparum]; (3R,5aS,6R,8aS,9R,12aR)-9-butyl-6-methyl-3-(4-phenylbutyl)octahydro-3,12-epoxy[1,2]dioxepino[4,3-i]isochromen-10(3H)-one [Plasmodium falciparum]; (3R,5aS,6R,8aS,9R,12R,12aR)-3,6,9-trimethyldecahydro-3,12-epoxy[1,2]dioxepino[4,3-i]isochromen-10-ol [Plasmodium falciparum]; (3R,5aS,6R,8aS,9R,12S,12aR)-3,6,9-trimethyloctahydro-3,12-epoxy[1,2]dioxepino[4,3-i]isochromen-10(3H)-one [Plasmodium falciparum]; (3R,6R,9R,12R,12aR)-6,9-dimethyl-10-(2,2,2-trifluoroethyl)decahydro-3,12-epoxy[1,2]dioxepino[4,3-i]isochromen-9-ol [Plasmodium falciparum]; (3R,6R,9S,12R,12aR)-10-ethoxy-6,9-dimethyldecahydro-3,12-epoxy[1,2]dioxepino[4,3-i]isochromen-9-ol [Plasmodium falciparum]; (3R,6R,9S,12R,12aR)-6,9-dimethyl-10-(2,2,2-trifluoroethyl)decahydro-3,12-epoxy[1,2]dioxepino[4,3-i]isochromen-9-ol [Plasmodium falciparum]; (3R,6R,9S,12R,12aR)-6,9-dimethyldecahydro-3,12-epoxy[1,2]dioxepino[4,3-i]isochromene-9,10-diol [Plasmodium falciparum]; (3S,5aR,6S,8aR,9R,12S,12aR)-3,6,9-trimethyldecahydro-3,12-epoxy[1,2]dioxepino[4,3-i]isochromen-10-yl N-[(2-methylpropoxy)carbonyl]-b-alaninate [Plasmodium falciparum]; (3S,5aS,6R,8aS,12aS)-6-methyl-3-(2-methylpropyl)octahydro-3,12-epoxy[1,2]dioxepino[4,3-i]isochromen-10(3H)-one [Plasmodium falciparum]
Inhibitors (-): (3S,5aS,6R,8aS,12aS)-6-methyl-3-(2-phenylethyl)octahydro-3,12-epoxy[1,2]dioxepino[4,3-i]isochromen-10(3H)-one [Plasmodium falciparum]; (3S,5aS,6R,8aS,9R,12aR)-9-butyl-6-methyl-3-(2-phenylethyl)octahydro-3,12-epoxy[1,2]dioxepino[4,3-i]isochromen-10(3H)-one [Plasmodium falciparum]; (3S,6R,12R,12aS)-3,6,9-trimethyldecahydro-3,12-epoxy[1,2]dioxepino[4,3-i]isochromene [Plasmodium falciparum]; (4aS)-3,3-diethylhexahydro-6H-[1,2,4]trioxino[6,5-j]isochromen-6-one [Plasmodium falciparum]; (4aS)-3,3-dimethylhexahydro-6H-[1,2,4]trioxino[6,5-j]isochromen-6-one [Plasmodium falciparum]; (4aS)-hexahydro-6H-[1,2,4]trioxino[6,5-j]isochromen-6-one [Plasmodium falciparum]; (5S,6R,9R,10S,12R,12aS)-10-ethoxy-3,6,9-trimethyldecahydro-3,12-epoxy[1,2]dioxepino[4,3-i]isochromen-5-ol [Plasmodium falciparum]; (6'R,12'S,12a'R)-3',6'-dimethyl-3',4',5',5a',6',7',8',8a'-octahydrospiro[cyclopent-3-ene-1,9'-[1,2,11,13]tetraoxa[3,12]epoxy[1,2]dioxepino[4,3-i]isochromen]-10'-one [Plasmodium falciparum]; (6'R,12'S,12a'R)-3',6'-dimethyloctahydrospiro[1,3-dioxolane-2,9'-[3,12]epoxy[1,2]dioxepino[4,3-i]isochromen]-10'-one [Plasmodium falciparum]; (6R,10R,12R,12aR)-3,6-dimethyl-9-methylidenedecahydro-3,12-epoxy[1,2]dioxepino[4,3-i]isochromen-10-yl hydroperoxide [Plasmodium falciparum]; (6R,10R,12R,12aR)-3,6-dimethyloctahydrospiro[3,12-epoxy[1,2]dioxepino[4,3-i]isochromene-9,2'-oxiran]-10-ol [Plasmodium falciparum]; (6R,10R,12R,12aR)-3,6-dimethyloctahydrospiro[3,12-epoxy[1,2]dioxepino[4,3-i]isochromene-9,2'-oxiran]-10-yl hydroperoxide [Plasmodium falciparum]; (6R,10S,12R,12aR)-3,6-dimethyl-9-methylidenedecahydro-3,12-epoxy[1,2]dioxepino[4,3-i]isochromen-10-ol [Plasmodium falciparum]; (6R,12aS)-11-(4-chlorobenzyl)-3,6-dimethyldecahydro-3,12-epoxy[1,2]dioxepino[4,3-i]isoquinolin-10(3H)-one [Plasmodium falciparum]; (6R,12aS)-11-acetyl-3,6-dimethyldecahydro-3,12-epoxy[1,2]dioxepino[4,3-i]isoquinolin-10(3H)-one [Plasmodium falciparum]; (6R,12aS)-11-benzyl-3,6-dimethyldecahydro-3,12-epoxy[1,2]dioxepino[4,3-i]isoquinolin-10(3H)-one [Plasmodium falciparum]; (6R,12aS)-3,6-dimethyl-11-(2-phenylethyl)decahydro-3,12-epoxy[1,2]dioxepino[4,3-i]isoquinolin-10(3H)-one [Plasmodium falciparum]; (6R,12aS)-3,6-dimethyl-11-(3-phenylpropyl)decahydro-3,12-epoxy[1,2]dioxepino[4,3-i]isoquinolin-10(3H)-one [Plasmodium falciparum]; (6R,12aS)-3,6-dimethyl-11-(pyridin-2-ylmethyl)decahydro-3,12-epoxy[1,2]dioxepino[4,3-i]isoquinolin-10(3H)-one [Plasmodium falciparum]; (6R,12aS)-3,6-dimethyl-11-(thiophen-2-yl)decahydro-3,12-epoxy[1,2]dioxepino[4,3-i]isoquinolin-10(3H)-one [Plasmodium falciparum]; (6R,12aS)-3,6-dimethyl-11-pentyldecahydro-3,12-epoxy[1,2]dioxepino[4,3-i]isoquinolin-10(3H)-one [Plasmodium falciparum]; (6R,12R,12aR)-3,6-dimethyl-9-methylidenedecahydro-3,12-epoxy[1,2]dioxepino[4,3-i]isochromen-10-yl hydroperoxide [Plasmodium falciparum]; (6R,12R,12aS)-3-butyl-6-methyldecahydro-3,12-epoxy[1,2]dioxepino[4,3-i]isochromene [Plasmodium falciparum]; (6R,12R,12aS)-3-ethyl-6-methyldecahydro-3,12-epoxy[1,2]dioxepino[4,3-i]isochromene [Plasmodium falciparum]; (6R,12R,12aS)-3-[3-(4-chlorophenyl)propyl]-6-methyldecahydro-3,12-epoxy[1,2]dioxepino[4,3-i]isochromene [Plasmodium falciparum]; (6R,12R,12aS)-6-methyl-3-(2-methylpropyl)decahydro-3,12-epoxy[1,2]dioxepino[4,3-i]isochromene [Plasmodium falciparum]; (6R,12R,12aS)-6-methyl-3-(4-phenylbutyl)decahydro-3,12-epoxy[1,2]dioxepino[4,3-i]isochromene [Plasmodium falciparum]; (6R,12R,12aS)-6-methyl-3-propyldecahydro-3,12-epoxy[1,2]dioxepino[4,3-i]isochromene [Plasmodium falciparum]; (6R,12S,12aS)-3,6-dimethyloctahydro-3,12-epoxy[1,2]dioxepino[4,3-i]isochromen-10(3H)-one [Plasmodium falciparum]; (6R,12S,12aS)-3-ethyl-6-methyloctahydro-3,12-epoxy[1,2]dioxepino[4,3-i]isochromen-10(3H)-one [Plasmodium falciparum]; (6R,12S,12aS)-6-methyl-3-(4-phenylbutyl)octahydro-3,12-epoxy[1,2]dioxepino[4,3-i]isochromen-10(3H)-one [Plasmodium falciparum]; (6R,12S,12aS)-6-methyl-3-propyloctahydro-3,12-epoxy[1,2]dioxepino[4,3-i]isochromen-10(3H)-one [Plasmodium falciparum]